NUP62: innate immunity interactions
Curated in InnateDB. Organism: Homo sapiens.

- NUP62 (P62) physically associates with GABARAP (physical association). coimmunoprecipitation, epithelial cell, uterine cervix, PMID 17580304
- NUP62 (P62) physically associates with GABARAPL1 (physical association). coimmunoprecipitation, epithelial cell, uterine cervix, PMID 17580304
- NUP62 (P62) physically associates with GABARAPL2 (physical association). coimmunoprecipitation, epithelial cell, uterine cervix, PMID 17580304
- NUP62 (P62) physically associates with MAP1LC3A (LC3A) (physical association). coimmunoprecipitation, epithelial cell, uterine cervix, PMID 17580304
- NUP62 (P62) physically associates with MAP1LC3B (LC3B) (physical association). coimmunoprecipitation, epithelial cell, uterine cervix, PMID 17580304
- NUP62 (P62) physically associates with MAP1LC3B (LC3B) (physical association). pull down, PMID 17580304